Ras signaling and its involvement in myeloid malignancies
Rat Sarcoma Virus Family Genes in Acute Myeloid Leukemia: Pathogenetic and Clinical Implications. Shaimaa Khattab, et al. Biomedicines. 2025 Jan;13(1). PMC11760468, F1

Schematic of Ras signaling and its involvement in myeloid malignancies. Ras proteins play a critical role in mediating intracellular signaling in response to extracellular growth factors by toggling between inactive GDP-bound and active GTP-bound states. Ras activation is initiated when growth factor receptors, upon ligand binding, assemble a complex involving adapter proteins, the phosphatase SHP-2, and guanine nucleotide exchange factors (GEFs) like SOS. These GEFs promote the exchange of GDP for GTP on Ras, leading to its activation. Once activated, Ras-GTP interacts with a variety of downstream signaling proteins, initiating a cascade of signaling events that regulate vital cellular processes such as gene expression (β-catenin, FOXO, NF-κB, p53, ELK1, AP1), translation (eIF4E, S6), and apoptosis (BAD). The Ras signaling pathway is tightly controlled through the hydrolysis of GTP to GDP, a process facilitated by GTPase-activating proteins (GAPs) like p120GAP and neurofibromin, which turn off Ras activity. Mutations in Ras or its regulators are implicated in various malignancies, including myeloid cancers, with specific mutations being noted. GF, growth factor; GEF, guanine nucleotide exchange factor; GAP, p120 GTPase-activating protein; NF1, neurofibromin; MPD, myeloproliferative disorders; PDGFR, platelet-derived growth factor receptor; CMML, chronic myelomonocytic leukemia; CML, chronic myelogenous leukemia; mTOR, mammalian target of rapamycin (adapted from [7])

Automatic matches of the figure's words to Homo sapiens gene names (unchecked): GAB2, JAK2, GRB2, NF1, RALGDS, GSK3B, MTOR, BAD, CTNNB1, EIF4E, ELK1, FLT3, MPL
